MNXR134510: reaction in the MetaNetX namespace

Reaction: abieta-7,13-dien-18-oate = (-)-pimara-8(14),15-diene
Not balanced or not checked.
Compounds:
- abieta-7,13-dien-18-oate (MNXM733987; chebi:35680), C20H29O2, charge -1, SMILES CC(C)C1=CC2=CC[C@@H]3[C@](C)(CCC[C@@]3(C)C(=O)[O-])[C@H]2CC1
- (-)-pimara-8(14),15-diene (MNXM9029; chebi:8210), C20H32, charge 0, SMILES C=C[C@@]1(C)C=C2CC[C@H]3C(C)(C)CCC[C@]3(C)[C@H]2CC1

The same reaction in each source database:
- ModelSEED rxn03451: Pimaradiene = Abietate
